4-(5-benzo(1,3)dioxol-5-yl-4-pyridin-2-yl-1H-imidazol-2-yl)benzamide (part 113 of 119)
Homo sapiens, Comparative Toxicogenomics Database, MeSH C459179

- [NOG protein co-treated with Valproic Acid co-treated with dorsomorphin co-treated with 4-(5-benzo(1,3)dioxol-5-yl-4-pyridin-2-yl-1H-imidazol-2-yl)benzamide] results in increased expression of SEZ6 mRNA (PMID 27188386)
- [NOG protein co-treated with Valproic Acid co-treated with dorsomorphin co-treated with 4-(5-benzo(1,3)dioxol-5-yl-4-pyridin-2-yl-1H-imidazol-2-yl)benzamide] results in increased expression of SF3B6 mRNA (PMID 27188386)
- [NOG protein co-treated with Valproic Acid co-treated with dorsomorphin co-treated with 4-(5-benzo(1,3)dioxol-5-yl-4-pyridin-2-yl-1H-imidazol-2-yl)benzamide] results in increased expression of SFMBT2 mRNA (PMID 27188386)
- [NOG protein co-treated with Valproic Acid co-treated with dorsomorphin co-treated with 4-(5-benzo(1,3)dioxol-5-yl-4-pyridin-2-yl-1H-imidazol-2-yl)benzamide] results in increased expression of SFN mRNA (PMID 27188386)
- [NOG protein co-treated with Valproic Acid co-treated with dorsomorphin co-treated with 4-(5-benzo(1,3)dioxol-5-yl-4-pyridin-2-yl-1H-imidazol-2-yl)benzamide] results in increased expression of SFRP4 mRNA (PMID 27188386)
- [NOG protein co-treated with Valproic Acid co-treated with dorsomorphin co-treated with 4-(5-benzo(1,3)dioxol-5-yl-4-pyridin-2-yl-1H-imidazol-2-yl)benzamide] results in increased expression of SFXN2 mRNA (PMID 27188386)
- [NOG protein co-treated with Valproic Acid co-treated with dorsomorphin co-treated with 4-(5-benzo(1,3)dioxol-5-yl-4-pyridin-2-yl-1H-imidazol-2-yl)benzamide] results in increased expression of SFXN3 mRNA (PMID 27188386)
- [NOG protein co-treated with Valproic Acid co-treated with dorsomorphin co-treated with 4-(5-benzo(1,3)dioxol-5-yl-4-pyridin-2-yl-1H-imidazol-2-yl)benzamide] results in increased expression of SGCG mRNA (PMID 27188386)
- [NOG protein co-treated with Valproic Acid co-treated with dorsomorphin co-treated with 4-(5-benzo(1,3)dioxol-5-yl-4-pyridin-2-yl-1H-imidazol-2-yl)benzamide] results in increased expression of SGK1 mRNA (PMID 27188386)
- [NOG protein co-treated with Valproic Acid co-treated with dorsomorphin co-treated with 4-(5-benzo(1,3)dioxol-5-yl-4-pyridin-2-yl-1H-imidazol-2-yl)benzamide] results in increased expression of SGK3 mRNA (PMID 27188386)
- [NOG protein co-treated with Valproic Acid co-treated with dorsomorphin co-treated with 4-(5-benzo(1,3)dioxol-5-yl-4-pyridin-2-yl-1H-imidazol-2-yl)benzamide] results in increased expression of SGMS1 mRNA (PMID 27188386)
- [NOG protein co-treated with Valproic Acid co-treated with dorsomorphin co-treated with 4-(5-benzo(1,3)dioxol-5-yl-4-pyridin-2-yl-1H-imidazol-2-yl)benzamide] results in increased expression of SGMS2 mRNA (PMID 27188386)
- [NOG protein co-treated with Valproic Acid co-treated with dorsomorphin co-treated with 4-(5-benzo(1,3)dioxol-5-yl-4-pyridin-2-yl-1H-imidazol-2-yl)benzamide] results in increased expression of SGPP1 mRNA (PMID 27188386)
- [NOG protein co-treated with Valproic Acid co-treated with dorsomorphin co-treated with 4-(5-benzo(1,3)dioxol-5-yl-4-pyridin-2-yl-1H-imidazol-2-yl)benzamide] results in increased expression of SGPP2 mRNA (PMID 27188386)
- [NOG protein co-treated with Valproic Acid co-treated with dorsomorphin co-treated with 4-(5-benzo(1,3)dioxol-5-yl-4-pyridin-2-yl-1H-imidazol-2-yl)benzamide] results in increased expression of SH2B3 mRNA (PMID 27188386)
- [NOG protein co-treated with Valproic Acid co-treated with dorsomorphin co-treated with 4-(5-benzo(1,3)dioxol-5-yl-4-pyridin-2-yl-1H-imidazol-2-yl)benzamide] results in increased expression of SH2D3A mRNA (PMID 27188386)
- [NOG protein co-treated with Valproic Acid co-treated with dorsomorphin co-treated with 4-(5-benzo(1,3)dioxol-5-yl-4-pyridin-2-yl-1H-imidazol-2-yl)benzamide] results in increased expression of SH2D4A mRNA (PMID 27188386)
- [NOG protein co-treated with Valproic Acid co-treated with dorsomorphin co-treated with 4-(5-benzo(1,3)dioxol-5-yl-4-pyridin-2-yl-1H-imidazol-2-yl)benzamide] results in increased expression of SH3BGR mRNA (PMID 27188386)
- [NOG protein co-treated with Valproic Acid co-treated with dorsomorphin co-treated with 4-(5-benzo(1,3)dioxol-5-yl-4-pyridin-2-yl-1H-imidazol-2-yl)benzamide] results in increased expression of SH3GL3 mRNA (PMID 27188386)
- [NOG protein co-treated with Valproic Acid co-treated with dorsomorphin co-treated with 4-(5-benzo(1,3)dioxol-5-yl-4-pyridin-2-yl-1H-imidazol-2-yl)benzamide] results in increased expression of SH3GLB2 mRNA (PMID 27188386)
- [NOG protein co-treated with Valproic Acid co-treated with dorsomorphin co-treated with 4-(5-benzo(1,3)dioxol-5-yl-4-pyridin-2-yl-1H-imidazol-2-yl)benzamide] results in increased expression of SH3KBP1 mRNA (PMID 27188386)
- [NOG protein co-treated with Valproic Acid co-treated with dorsomorphin co-treated with 4-(5-benzo(1,3)dioxol-5-yl-4-pyridin-2-yl-1H-imidazol-2-yl)benzamide] results in increased expression of SH3PXD2A mRNA (PMID 27188386)
- [NOG protein co-treated with Valproic Acid co-treated with dorsomorphin co-treated with 4-(5-benzo(1,3)dioxol-5-yl-4-pyridin-2-yl-1H-imidazol-2-yl)benzamide] results in increased expression of SH3YL1 mRNA (PMID 27188386)
- [NOG protein co-treated with Valproic Acid co-treated with dorsomorphin co-treated with 4-(5-benzo(1,3)dioxol-5-yl-4-pyridin-2-yl-1H-imidazol-2-yl)benzamide] results in increased expression of SHANK2 mRNA (PMID 27188386)
- [NOG protein co-treated with Valproic Acid co-treated with dorsomorphin co-treated with 4-(5-benzo(1,3)dioxol-5-yl-4-pyridin-2-yl-1H-imidazol-2-yl)benzamide] results in increased expression of SHQ1 mRNA (PMID 27188386)
- [NOG protein co-treated with Valproic Acid co-treated with dorsomorphin co-treated with 4-(5-benzo(1,3)dioxol-5-yl-4-pyridin-2-yl-1H-imidazol-2-yl)benzamide] results in increased expression of SHTN1 mRNA (PMID 27188386)
- [NOG protein co-treated with Valproic Acid co-treated with dorsomorphin co-treated with 4-(5-benzo(1,3)dioxol-5-yl-4-pyridin-2-yl-1H-imidazol-2-yl)benzamide] results in increased expression of SIAH2 mRNA (PMID 27188386)
- [NOG protein co-treated with Valproic Acid co-treated with dorsomorphin co-treated with 4-(5-benzo(1,3)dioxol-5-yl-4-pyridin-2-yl-1H-imidazol-2-yl)benzamide] results in increased expression of SIK1 mRNA (PMID 27188386)
- [NOG protein co-treated with Valproic Acid co-treated with dorsomorphin co-treated with 4-(5-benzo(1,3)dioxol-5-yl-4-pyridin-2-yl-1H-imidazol-2-yl)benzamide] results in increased expression of SIX1 mRNA (PMID 27188386)
- [NOG protein co-treated with Valproic Acid co-treated with dorsomorphin co-treated with 4-(5-benzo(1,3)dioxol-5-yl-4-pyridin-2-yl-1H-imidazol-2-yl)benzamide] results in increased expression of SKAP2 mRNA (PMID 27188386)
- [NOG protein co-treated with Valproic Acid co-treated with dorsomorphin co-treated with 4-(5-benzo(1,3)dioxol-5-yl-4-pyridin-2-yl-1H-imidazol-2-yl)benzamide] results in increased expression of SLC10A4 mRNA (PMID 27188386)
- [NOG protein co-treated with Valproic Acid co-treated with dorsomorphin co-treated with 4-(5-benzo(1,3)dioxol-5-yl-4-pyridin-2-yl-1H-imidazol-2-yl)benzamide] results in increased expression of SLC10A7 mRNA (PMID 27188386)
- [NOG protein co-treated with Valproic Acid co-treated with dorsomorphin co-treated with 4-(5-benzo(1,3)dioxol-5-yl-4-pyridin-2-yl-1H-imidazol-2-yl)benzamide] results in increased expression of SLC12A2-DT mRNA (PMID 27188386)
- [NOG protein co-treated with Valproic Acid co-treated with dorsomorphin co-treated with 4-(5-benzo(1,3)dioxol-5-yl-4-pyridin-2-yl-1H-imidazol-2-yl)benzamide] results in increased expression of SLC12A2 mRNA (PMID 27188386)
- [NOG protein co-treated with Valproic Acid co-treated with dorsomorphin co-treated with 4-(5-benzo(1,3)dioxol-5-yl-4-pyridin-2-yl-1H-imidazol-2-yl)benzamide] results in increased expression of SLC13A4 mRNA (PMID 27188386)
- [NOG protein co-treated with Valproic Acid co-treated with dorsomorphin co-treated with 4-(5-benzo(1,3)dioxol-5-yl-4-pyridin-2-yl-1H-imidazol-2-yl)benzamide] results in increased expression of SLC16A10 mRNA (PMID 27188386)
- [NOG protein co-treated with Valproic Acid co-treated with dorsomorphin co-treated with 4-(5-benzo(1,3)dioxol-5-yl-4-pyridin-2-yl-1H-imidazol-2-yl)benzamide] results in increased expression of SLC16A1 mRNA (PMID 27188386)
- [NOG protein co-treated with Valproic Acid co-treated with dorsomorphin co-treated with 4-(5-benzo(1,3)dioxol-5-yl-4-pyridin-2-yl-1H-imidazol-2-yl)benzamide] results in increased expression of SLC16A3 mRNA (PMID 27188386)
- [NOG protein co-treated with Valproic Acid co-treated with dorsomorphin co-treated with 4-(5-benzo(1,3)dioxol-5-yl-4-pyridin-2-yl-1H-imidazol-2-yl)benzamide] results in increased expression of SLC16A4 mRNA (PMID 27188386)
- [NOG protein co-treated with Valproic Acid co-treated with dorsomorphin co-treated with 4-(5-benzo(1,3)dioxol-5-yl-4-pyridin-2-yl-1H-imidazol-2-yl)benzamide] results in increased expression of SLC16A6 mRNA (PMID 27188386)
- [NOG protein co-treated with Valproic Acid co-treated with dorsomorphin co-treated with 4-(5-benzo(1,3)dioxol-5-yl-4-pyridin-2-yl-1H-imidazol-2-yl)benzamide] results in increased expression of SLC16A7 mRNA (PMID 27188386)
- [NOG protein co-treated with Valproic Acid co-treated with dorsomorphin co-treated with 4-(5-benzo(1,3)dioxol-5-yl-4-pyridin-2-yl-1H-imidazol-2-yl)benzamide] results in increased expression of SLC17A5 mRNA (PMID 27188386)
- [NOG protein co-treated with Valproic Acid co-treated with dorsomorphin co-treated with 4-(5-benzo(1,3)dioxol-5-yl-4-pyridin-2-yl-1H-imidazol-2-yl)benzamide] results in increased expression of SLC18A2 mRNA (PMID 27188386)
- [NOG protein co-treated with Valproic Acid co-treated with dorsomorphin co-treated with 4-(5-benzo(1,3)dioxol-5-yl-4-pyridin-2-yl-1H-imidazol-2-yl)benzamide] results in increased expression of SLC18B1 mRNA (PMID 27188386)
- [NOG protein co-treated with Valproic Acid co-treated with dorsomorphin co-treated with 4-(5-benzo(1,3)dioxol-5-yl-4-pyridin-2-yl-1H-imidazol-2-yl)benzamide] results in increased expression of SLC19A3 mRNA (PMID 27188386)
- [NOG protein co-treated with Valproic Acid co-treated with dorsomorphin co-treated with 4-(5-benzo(1,3)dioxol-5-yl-4-pyridin-2-yl-1H-imidazol-2-yl)benzamide] results in increased expression of SLC1A1 mRNA (PMID 27188386)
- [NOG protein co-treated with Valproic Acid co-treated with dorsomorphin co-treated with 4-(5-benzo(1,3)dioxol-5-yl-4-pyridin-2-yl-1H-imidazol-2-yl)benzamide] results in increased expression of SLC1A3 mRNA (PMID 27188386)
- [NOG protein co-treated with Valproic Acid co-treated with dorsomorphin co-treated with 4-(5-benzo(1,3)dioxol-5-yl-4-pyridin-2-yl-1H-imidazol-2-yl)benzamide] results in increased expression of SLC1A4 mRNA (PMID 27188386)
- [NOG protein co-treated with Valproic Acid co-treated with dorsomorphin co-treated with 4-(5-benzo(1,3)dioxol-5-yl-4-pyridin-2-yl-1H-imidazol-2-yl)benzamide] results in increased expression of SLC22A15 mRNA (PMID 27188386)
- [NOG protein co-treated with Valproic Acid co-treated with dorsomorphin co-treated with 4-(5-benzo(1,3)dioxol-5-yl-4-pyridin-2-yl-1H-imidazol-2-yl)benzamide] results in increased expression of SLC24A3 mRNA (PMID 27188386)
- [NOG protein co-treated with Valproic Acid co-treated with dorsomorphin co-treated with 4-(5-benzo(1,3)dioxol-5-yl-4-pyridin-2-yl-1H-imidazol-2-yl)benzamide] results in increased expression of SLC25A10 mRNA (PMID 27188386)
- [NOG protein co-treated with Valproic Acid co-treated with dorsomorphin co-treated with 4-(5-benzo(1,3)dioxol-5-yl-4-pyridin-2-yl-1H-imidazol-2-yl)benzamide] results in increased expression of SLC25A12 mRNA (PMID 27188386)
- [NOG protein co-treated with Valproic Acid co-treated with dorsomorphin co-treated with 4-(5-benzo(1,3)dioxol-5-yl-4-pyridin-2-yl-1H-imidazol-2-yl)benzamide] results in increased expression of SLC25A20 mRNA (PMID 27188386)
- [NOG protein co-treated with Valproic Acid co-treated with dorsomorphin co-treated with 4-(5-benzo(1,3)dioxol-5-yl-4-pyridin-2-yl-1H-imidazol-2-yl)benzamide] results in increased expression of SLC25A30 mRNA (PMID 27188386)
- [NOG protein co-treated with Valproic Acid co-treated with dorsomorphin co-treated with 4-(5-benzo(1,3)dioxol-5-yl-4-pyridin-2-yl-1H-imidazol-2-yl)benzamide] results in increased expression of SLC25A51 mRNA (PMID 27188386)
- [NOG protein co-treated with Valproic Acid co-treated with dorsomorphin co-treated with 4-(5-benzo(1,3)dioxol-5-yl-4-pyridin-2-yl-1H-imidazol-2-yl)benzamide] results in increased expression of SLC27A4 mRNA (PMID 27188386)
- [NOG protein co-treated with Valproic Acid co-treated with dorsomorphin co-treated with 4-(5-benzo(1,3)dioxol-5-yl-4-pyridin-2-yl-1H-imidazol-2-yl)benzamide] results in increased expression of SLC27A6 mRNA (PMID 27188386)
- [NOG protein co-treated with Valproic Acid co-treated with dorsomorphin co-treated with 4-(5-benzo(1,3)dioxol-5-yl-4-pyridin-2-yl-1H-imidazol-2-yl)benzamide] results in increased expression of SLC2A13 mRNA (PMID 27188386)
- [NOG protein co-treated with Valproic Acid co-treated with dorsomorphin co-treated with 4-(5-benzo(1,3)dioxol-5-yl-4-pyridin-2-yl-1H-imidazol-2-yl)benzamide] results in increased expression of SLC2A3 mRNA (PMID 27188386)
- [NOG protein co-treated with Valproic Acid co-treated with dorsomorphin co-treated with 4-(5-benzo(1,3)dioxol-5-yl-4-pyridin-2-yl-1H-imidazol-2-yl)benzamide] results in increased expression of SLC30A1 mRNA (PMID 27188386)
- [NOG protein co-treated with Valproic Acid co-treated with dorsomorphin co-treated with 4-(5-benzo(1,3)dioxol-5-yl-4-pyridin-2-yl-1H-imidazol-2-yl)benzamide] results in increased expression of SLC30A4 mRNA (PMID 27188386)
- [NOG protein co-treated with Valproic Acid co-treated with dorsomorphin co-treated with 4-(5-benzo(1,3)dioxol-5-yl-4-pyridin-2-yl-1H-imidazol-2-yl)benzamide] results in increased expression of SLC31A2 mRNA (PMID 27188386)
- [NOG protein co-treated with Valproic Acid co-treated with dorsomorphin co-treated with 4-(5-benzo(1,3)dioxol-5-yl-4-pyridin-2-yl-1H-imidazol-2-yl)benzamide] results in increased expression of SLC33A2 mRNA (PMID 27188386)
- [NOG protein co-treated with Valproic Acid co-treated with dorsomorphin co-treated with 4-(5-benzo(1,3)dioxol-5-yl-4-pyridin-2-yl-1H-imidazol-2-yl)benzamide] results in increased expression of SLC35B3 mRNA (PMID 27188386)
- [NOG protein co-treated with Valproic Acid co-treated with dorsomorphin co-treated with 4-(5-benzo(1,3)dioxol-5-yl-4-pyridin-2-yl-1H-imidazol-2-yl)benzamide] results in increased expression of SLC35D3 mRNA (PMID 27188386)
- [NOG protein co-treated with Valproic Acid co-treated with dorsomorphin co-treated with 4-(5-benzo(1,3)dioxol-5-yl-4-pyridin-2-yl-1H-imidazol-2-yl)benzamide] results in increased expression of SLC35F2 mRNA (PMID 27188386)
- [NOG protein co-treated with Valproic Acid co-treated with dorsomorphin co-treated with 4-(5-benzo(1,3)dioxol-5-yl-4-pyridin-2-yl-1H-imidazol-2-yl)benzamide] results in increased expression of SLC35F6 mRNA (PMID 27188386)
- [NOG protein co-treated with Valproic Acid co-treated with dorsomorphin co-treated with 4-(5-benzo(1,3)dioxol-5-yl-4-pyridin-2-yl-1H-imidazol-2-yl)benzamide] results in increased expression of SLC35G2 mRNA (PMID 27188386)
- [NOG protein co-treated with Valproic Acid co-treated with dorsomorphin co-treated with 4-(5-benzo(1,3)dioxol-5-yl-4-pyridin-2-yl-1H-imidazol-2-yl)benzamide] results in increased expression of SLC38A10 mRNA (PMID 27188386)
- [NOG protein co-treated with Valproic Acid co-treated with dorsomorphin co-treated with 4-(5-benzo(1,3)dioxol-5-yl-4-pyridin-2-yl-1H-imidazol-2-yl)benzamide] results in increased expression of SLC38A6 mRNA (PMID 27188386)
- [NOG protein co-treated with Valproic Acid co-treated with dorsomorphin co-treated with 4-(5-benzo(1,3)dioxol-5-yl-4-pyridin-2-yl-1H-imidazol-2-yl)benzamide] results in increased expression of SLC39A11 mRNA (PMID 27188386)
- [NOG protein co-treated with Valproic Acid co-treated with dorsomorphin co-treated with 4-(5-benzo(1,3)dioxol-5-yl-4-pyridin-2-yl-1H-imidazol-2-yl)benzamide] results in increased expression of SLC39A14 mRNA (PMID 27188386)
- [NOG protein co-treated with Valproic Acid co-treated with dorsomorphin co-treated with 4-(5-benzo(1,3)dioxol-5-yl-4-pyridin-2-yl-1H-imidazol-2-yl)benzamide] results in increased expression of SLC39A8 mRNA (PMID 27188386)
- [NOG protein co-treated with Valproic Acid co-treated with dorsomorphin co-treated with 4-(5-benzo(1,3)dioxol-5-yl-4-pyridin-2-yl-1H-imidazol-2-yl)benzamide] results in increased expression of SLC40A1 mRNA (PMID 27188386)
- [NOG protein co-treated with Valproic Acid co-treated with dorsomorphin co-treated with 4-(5-benzo(1,3)dioxol-5-yl-4-pyridin-2-yl-1H-imidazol-2-yl)benzamide] results in increased expression of SLC43A1 mRNA (PMID 27188386)
- [NOG protein co-treated with Valproic Acid co-treated with dorsomorphin co-treated with 4-(5-benzo(1,3)dioxol-5-yl-4-pyridin-2-yl-1H-imidazol-2-yl)benzamide] results in increased expression of SLC44A1 mRNA (PMID 27188386)
- [NOG protein co-treated with Valproic Acid co-treated with dorsomorphin co-treated with 4-(5-benzo(1,3)dioxol-5-yl-4-pyridin-2-yl-1H-imidazol-2-yl)benzamide] results in increased expression of SLC44A3 mRNA (PMID 27188386)
- [NOG protein co-treated with Valproic Acid co-treated with dorsomorphin co-treated with 4-(5-benzo(1,3)dioxol-5-yl-4-pyridin-2-yl-1H-imidazol-2-yl)benzamide] results in increased expression of SLC46A1 mRNA (PMID 27188386)
- [NOG protein co-treated with Valproic Acid co-treated with dorsomorphin co-treated with 4-(5-benzo(1,3)dioxol-5-yl-4-pyridin-2-yl-1H-imidazol-2-yl)benzamide] results in increased expression of SLC46A3 mRNA (PMID 27188386)
- [NOG protein co-treated with Valproic Acid co-treated with dorsomorphin co-treated with 4-(5-benzo(1,3)dioxol-5-yl-4-pyridin-2-yl-1H-imidazol-2-yl)benzamide] results in increased expression of SLC47A1 mRNA (PMID 27188386)
- [NOG protein co-treated with Valproic Acid co-treated with dorsomorphin co-treated with 4-(5-benzo(1,3)dioxol-5-yl-4-pyridin-2-yl-1H-imidazol-2-yl)benzamide] results in increased expression of SLC49A4 mRNA (PMID 27188386)
- [NOG protein co-treated with Valproic Acid co-treated with dorsomorphin co-treated with 4-(5-benzo(1,3)dioxol-5-yl-4-pyridin-2-yl-1H-imidazol-2-yl)benzamide] results in increased expression of SLC4A11 mRNA (PMID 27188386)
- [NOG protein co-treated with Valproic Acid co-treated with dorsomorphin co-treated with 4-(5-benzo(1,3)dioxol-5-yl-4-pyridin-2-yl-1H-imidazol-2-yl)benzamide] results in increased expression of SLC4A8 mRNA (PMID 27188386)
- [NOG protein co-treated with Valproic Acid co-treated with dorsomorphin co-treated with 4-(5-benzo(1,3)dioxol-5-yl-4-pyridin-2-yl-1H-imidazol-2-yl)benzamide] results in increased expression of SLC52A3 mRNA (PMID 27188386)
- [NOG protein co-treated with Valproic Acid co-treated with dorsomorphin co-treated with 4-(5-benzo(1,3)dioxol-5-yl-4-pyridin-2-yl-1H-imidazol-2-yl)benzamide] results in increased expression of SLC5A12 mRNA (PMID 27188386)
- [NOG protein co-treated with Valproic Acid co-treated with dorsomorphin co-treated with 4-(5-benzo(1,3)dioxol-5-yl-4-pyridin-2-yl-1H-imidazol-2-yl)benzamide] results in increased expression of SLC66A1LP mRNA (PMID 27188386)
- [NOG protein co-treated with Valproic Acid co-treated with dorsomorphin co-treated with 4-(5-benzo(1,3)dioxol-5-yl-4-pyridin-2-yl-1H-imidazol-2-yl)benzamide] results in increased expression of SLC66A3 mRNA (PMID 27188386)
- [NOG protein co-treated with Valproic Acid co-treated with dorsomorphin co-treated with 4-(5-benzo(1,3)dioxol-5-yl-4-pyridin-2-yl-1H-imidazol-2-yl)benzamide] results in increased expression of SLC7A10 mRNA (PMID 27188386)
- [NOG protein co-treated with Valproic Acid co-treated with dorsomorphin co-treated with 4-(5-benzo(1,3)dioxol-5-yl-4-pyridin-2-yl-1H-imidazol-2-yl)benzamide] results in increased expression of SLC7A11 mRNA (PMID 27188386)
- [NOG protein co-treated with Valproic Acid co-treated with dorsomorphin co-treated with 4-(5-benzo(1,3)dioxol-5-yl-4-pyridin-2-yl-1H-imidazol-2-yl)benzamide] results in increased expression of SLC7A1 mRNA (PMID 27188386)
- [NOG protein co-treated with Valproic Acid co-treated with dorsomorphin co-treated with 4-(5-benzo(1,3)dioxol-5-yl-4-pyridin-2-yl-1H-imidazol-2-yl)benzamide] results in increased expression of SLC7A2 mRNA (PMID 27188386)
- [NOG protein co-treated with Valproic Acid co-treated with dorsomorphin co-treated with 4-(5-benzo(1,3)dioxol-5-yl-4-pyridin-2-yl-1H-imidazol-2-yl)benzamide] results in increased expression of SLC7A5 mRNA (PMID 27188386)
- [NOG protein co-treated with Valproic Acid co-treated with dorsomorphin co-treated with 4-(5-benzo(1,3)dioxol-5-yl-4-pyridin-2-yl-1H-imidazol-2-yl)benzamide] results in increased expression of SLC8A1 mRNA (PMID 27188386)
- [NOG protein co-treated with Valproic Acid co-treated with dorsomorphin co-treated with 4-(5-benzo(1,3)dioxol-5-yl-4-pyridin-2-yl-1H-imidazol-2-yl)benzamide] results in increased expression of SLC8A3 mRNA (PMID 27188386)
- [NOG protein co-treated with Valproic Acid co-treated with dorsomorphin co-treated with 4-(5-benzo(1,3)dioxol-5-yl-4-pyridin-2-yl-1H-imidazol-2-yl)benzamide] results in increased expression of SLCO1A2 mRNA (PMID 27188386)
- [NOG protein co-treated with Valproic Acid co-treated with dorsomorphin co-treated with 4-(5-benzo(1,3)dioxol-5-yl-4-pyridin-2-yl-1H-imidazol-2-yl)benzamide] results in increased expression of SLCO1B1 mRNA (PMID 27188386)
- [NOG protein co-treated with Valproic Acid co-treated with dorsomorphin co-treated with 4-(5-benzo(1,3)dioxol-5-yl-4-pyridin-2-yl-1H-imidazol-2-yl)benzamide] results in increased expression of SLCO4C1 mRNA (PMID 27188386)
- [NOG protein co-treated with Valproic Acid co-treated with dorsomorphin co-treated with 4-(5-benzo(1,3)dioxol-5-yl-4-pyridin-2-yl-1H-imidazol-2-yl)benzamide] results in increased expression of SLF2 mRNA (PMID 27188386)
- [NOG protein co-treated with Valproic Acid co-treated with dorsomorphin co-treated with 4-(5-benzo(1,3)dioxol-5-yl-4-pyridin-2-yl-1H-imidazol-2-yl)benzamide] results in increased expression of SLFN11 mRNA (PMID 27188386)
- [NOG protein co-treated with Valproic Acid co-treated with dorsomorphin co-treated with 4-(5-benzo(1,3)dioxol-5-yl-4-pyridin-2-yl-1H-imidazol-2-yl)benzamide] results in increased expression of SLFN12 mRNA (PMID 27188386)
- [NOG protein co-treated with Valproic Acid co-treated with dorsomorphin co-treated with 4-(5-benzo(1,3)dioxol-5-yl-4-pyridin-2-yl-1H-imidazol-2-yl)benzamide] results in increased expression of SLFN13 mRNA (PMID 27188386)
- [NOG protein co-treated with Valproic Acid co-treated with dorsomorphin co-treated with 4-(5-benzo(1,3)dioxol-5-yl-4-pyridin-2-yl-1H-imidazol-2-yl)benzamide] results in increased expression of SLFN5 mRNA (PMID 27188386)
- [NOG protein co-treated with Valproic Acid co-treated with dorsomorphin co-treated with 4-(5-benzo(1,3)dioxol-5-yl-4-pyridin-2-yl-1H-imidazol-2-yl)benzamide] results in increased expression of SLIT1 mRNA (PMID 27188386)
- [NOG protein co-treated with Valproic Acid co-treated with dorsomorphin co-treated with 4-(5-benzo(1,3)dioxol-5-yl-4-pyridin-2-yl-1H-imidazol-2-yl)benzamide] results in increased expression of SLIT2 mRNA (PMID 27188386)
- [NOG protein co-treated with Valproic Acid co-treated with dorsomorphin co-treated with 4-(5-benzo(1,3)dioxol-5-yl-4-pyridin-2-yl-1H-imidazol-2-yl)benzamide] results in increased expression of SLIT3 mRNA (PMID 27188386)
- [NOG protein co-treated with Valproic Acid co-treated with dorsomorphin co-treated with 4-(5-benzo(1,3)dioxol-5-yl-4-pyridin-2-yl-1H-imidazol-2-yl)benzamide] results in increased expression of SLITRK3 mRNA (PMID 27188386)
- [NOG protein co-treated with Valproic Acid co-treated with dorsomorphin co-treated with 4-(5-benzo(1,3)dioxol-5-yl-4-pyridin-2-yl-1H-imidazol-2-yl)benzamide] results in increased expression of SLITRK4 mRNA (PMID 27188386)
- [NOG protein co-treated with Valproic Acid co-treated with dorsomorphin co-treated with 4-(5-benzo(1,3)dioxol-5-yl-4-pyridin-2-yl-1H-imidazol-2-yl)benzamide] results in increased expression of SLITRK5 mRNA (PMID 27188386)
- [NOG protein co-treated with Valproic Acid co-treated with dorsomorphin co-treated with 4-(5-benzo(1,3)dioxol-5-yl-4-pyridin-2-yl-1H-imidazol-2-yl)benzamide] results in increased expression of SLITRK6 mRNA (PMID 27188386)
- [NOG protein co-treated with Valproic Acid co-treated with dorsomorphin co-treated with 4-(5-benzo(1,3)dioxol-5-yl-4-pyridin-2-yl-1H-imidazol-2-yl)benzamide] results in increased expression of SLN mRNA (PMID 27188386)
- [NOG protein co-treated with Valproic Acid co-treated with dorsomorphin co-treated with 4-(5-benzo(1,3)dioxol-5-yl-4-pyridin-2-yl-1H-imidazol-2-yl)benzamide] results in increased expression of SMAD7 mRNA (PMID 27188386)
- [NOG protein co-treated with Valproic Acid co-treated with dorsomorphin co-treated with 4-(5-benzo(1,3)dioxol-5-yl-4-pyridin-2-yl-1H-imidazol-2-yl)benzamide] results in increased expression of SMAGP mRNA (PMID 27188386)
- [NOG protein co-treated with Valproic Acid co-treated with dorsomorphin co-treated with 4-(5-benzo(1,3)dioxol-5-yl-4-pyridin-2-yl-1H-imidazol-2-yl)benzamide] results in increased expression of SMARCA2 mRNA (PMID 27188386)
- [NOG protein co-treated with Valproic Acid co-treated with dorsomorphin co-treated with 4-(5-benzo(1,3)dioxol-5-yl-4-pyridin-2-yl-1H-imidazol-2-yl)benzamide] results in increased expression of SMDT1 mRNA (PMID 27188386)
- [NOG protein co-treated with Valproic Acid co-treated with dorsomorphin co-treated with 4-(5-benzo(1,3)dioxol-5-yl-4-pyridin-2-yl-1H-imidazol-2-yl)benzamide] results in increased expression of SMKR1 mRNA (PMID 27188386)
- [NOG protein co-treated with Valproic Acid co-treated with dorsomorphin co-treated with 4-(5-benzo(1,3)dioxol-5-yl-4-pyridin-2-yl-1H-imidazol-2-yl)benzamide] results in increased expression of SMOC2 mRNA (PMID 27188386)
- [NOG protein co-treated with Valproic Acid co-treated with dorsomorphin co-treated with 4-(5-benzo(1,3)dioxol-5-yl-4-pyridin-2-yl-1H-imidazol-2-yl)benzamide] results in increased expression of SMPDL3A mRNA (PMID 27188386)
- [NOG protein co-treated with Valproic Acid co-treated with dorsomorphin co-treated with 4-(5-benzo(1,3)dioxol-5-yl-4-pyridin-2-yl-1H-imidazol-2-yl)benzamide] results in increased expression of SMPX mRNA (PMID 27188386)
- [NOG protein co-treated with Valproic Acid co-treated with dorsomorphin co-treated with 4-(5-benzo(1,3)dioxol-5-yl-4-pyridin-2-yl-1H-imidazol-2-yl)benzamide] results in increased expression of SMYD2 mRNA (PMID 27188386)
- [NOG protein co-treated with Valproic Acid co-treated with dorsomorphin co-treated with 4-(5-benzo(1,3)dioxol-5-yl-4-pyridin-2-yl-1H-imidazol-2-yl)benzamide] results in increased expression of SNAI2 mRNA (PMID 27188386)
- [NOG protein co-treated with Valproic Acid co-treated with dorsomorphin co-treated with 4-(5-benzo(1,3)dioxol-5-yl-4-pyridin-2-yl-1H-imidazol-2-yl)benzamide] results in increased expression of SNAP25 mRNA (PMID 27188386)
- [NOG protein co-treated with Valproic Acid co-treated with dorsomorphin co-treated with 4-(5-benzo(1,3)dioxol-5-yl-4-pyridin-2-yl-1H-imidazol-2-yl)benzamide] results in increased expression of SNCA mRNA (PMID 27188386)
- [NOG protein co-treated with Valproic Acid co-treated with dorsomorphin co-treated with 4-(5-benzo(1,3)dioxol-5-yl-4-pyridin-2-yl-1H-imidazol-2-yl)benzamide] results in increased expression of SNF8 mRNA (PMID 27188386)
- [NOG protein co-treated with Valproic Acid co-treated with dorsomorphin co-treated with 4-(5-benzo(1,3)dioxol-5-yl-4-pyridin-2-yl-1H-imidazol-2-yl)benzamide] results in increased expression of SNHG4 mRNA (PMID 27188386)
- [NOG protein co-treated with Valproic Acid co-treated with dorsomorphin co-treated with 4-(5-benzo(1,3)dioxol-5-yl-4-pyridin-2-yl-1H-imidazol-2-yl)benzamide] results in increased expression of SNX18 mRNA (PMID 27188386)
- [NOG protein co-treated with Valproic Acid co-treated with dorsomorphin co-treated with 4-(5-benzo(1,3)dioxol-5-yl-4-pyridin-2-yl-1H-imidazol-2-yl)benzamide] results in increased expression of SNX1 mRNA (PMID 27188386)
- [NOG protein co-treated with Valproic Acid co-treated with dorsomorphin co-treated with 4-(5-benzo(1,3)dioxol-5-yl-4-pyridin-2-yl-1H-imidazol-2-yl)benzamide] results in increased expression of SNX24 mRNA (PMID 27188386)
- [NOG protein co-treated with Valproic Acid co-treated with dorsomorphin co-treated with 4-(5-benzo(1,3)dioxol-5-yl-4-pyridin-2-yl-1H-imidazol-2-yl)benzamide] results in increased expression of SNX2 mRNA (PMID 27188386)
- [NOG protein co-treated with Valproic Acid co-treated with dorsomorphin co-treated with 4-(5-benzo(1,3)dioxol-5-yl-4-pyridin-2-yl-1H-imidazol-2-yl)benzamide] results in increased expression of SOAT1 mRNA (PMID 27188386)
- [NOG protein co-treated with Valproic Acid co-treated with dorsomorphin co-treated with 4-(5-benzo(1,3)dioxol-5-yl-4-pyridin-2-yl-1H-imidazol-2-yl)benzamide] results in increased expression of SORBS1 mRNA (PMID 27188386)
- [NOG protein co-treated with Valproic Acid co-treated with dorsomorphin co-treated with 4-(5-benzo(1,3)dioxol-5-yl-4-pyridin-2-yl-1H-imidazol-2-yl)benzamide] results in increased expression of SORCS3 mRNA (PMID 27188386)
- [NOG protein co-treated with Valproic Acid co-treated with dorsomorphin co-treated with 4-(5-benzo(1,3)dioxol-5-yl-4-pyridin-2-yl-1H-imidazol-2-yl)benzamide] results in increased expression of SOSTDC1 mRNA (PMID 27188386)
- [NOG protein co-treated with Valproic Acid co-treated with dorsomorphin co-treated with 4-(5-benzo(1,3)dioxol-5-yl-4-pyridin-2-yl-1H-imidazol-2-yl)benzamide] results in increased expression of SOWAHC mRNA (PMID 27188386)
- [NOG protein co-treated with Valproic Acid co-treated with dorsomorphin co-treated with 4-(5-benzo(1,3)dioxol-5-yl-4-pyridin-2-yl-1H-imidazol-2-yl)benzamide] results in increased expression of SOX10 mRNA (PMID 27188386)
